# Prune-Gelsolin complex

Organism: Homo sapiens
Source: CORUM
Purification: affinity chromatography technology; coimmunoprecipitation
Reference: PMID 17103319

Subunits (2):
- PRUNE1 (prune exopolyphosphatase 1): Exopolyphosphatase PRUNE1
- GSN (gelsolin): Gelsolin

Functions: cell migration
